Reaction: urocanate + H2O = 4-imidazolone-5-propanoate
Mass and charge balanced.
Compounds:
- urocanate (MNXM1108291; chebi:27247), C6H5N2O2, charge -1, SMILES O=C([O-])C=CC1=CNC=N1
- H2O (WATER; mnx:WATER), H2O, charge 0, SMILES [H]O[H]
- 4-imidazolone-5-propanoate (MNXM1372142; chebi:77893), C6H7N2O3, charge -1, SMILES O=C([O-])CC[C-]1NC=[NH+]C1=O

The same reaction in each source database:
- BiGG: 4-Imidazolone-5-propanoate = H2O H2O + Urocanate C6H5N2O2
- BiGG: H+ + 4-Imidazolone-5-propanoate = H2O H2O + Urocanate C6H5N2O2

Names: Urocanase; urocanate hydratase
EC numbers: 4.2.1.49 (urocanate hydratase)
Source identifiers: BiGG URCN, BiGG URCN_1
MetaNetX MNXR192047
